One subsystem of Kulyashov2020 - Genome-Scale Metabolic Model for Geobacillus icigianus (BioModels BIOMD0000001091), a genome-scale metabolic model of Geobacillus icigianus: 26 reactions and 56 genes.
The model assigns no subsystems; reactions are grouped by the KEGG pathway of their KEGG reaction, so a group may be only a fragment of its pathway.

1. (S)-Lactate:NAD+ oxidoreductase, EC 1.1.1.27
   L-Lactate + NAD ⇌ H+ + NADH + Pyruvate  (cytosol)
   Genes: EP10_05275 or EP10_05275

2. ATP:pyruvate 2-O-phosphotransferase, EC 2.7.1.40
   ATP + Pyruvate ⇌ ADP + H+ + Phosphoenolpyruvate  (cytosol)
   Genes: KFX34224.1 and EP10_07300

3. ITP:oxaloacetate carboxy-lyase (adding ITP; phosphoenolpyruvate-forming), EC 4.1.1.32
   ITP + Oxaloacetate ⇌ CO2 + IDP + Phosphoenolpyruvate  (cytosol)
   Genes: KFX36468.1 and EP10_01285

4. acetylenedicarboxylate carboxy-lyase (pyruvate-forming), EC 4.1.1.78
   2-Butynedioic acid + H2O + H+ ⇌ CO2 + Pyruvate  (cytosol)
   Genes: KFX32620.1

5. (S)-Lactate:ferricytochrome-c 2-oxidoreductase, EC 1.1.2.3
   2 Cytochrome c3+ + L-Lactate ⇌ 2 Cytochrome c2+ + 2 H+ + Pyruvate  (cytosol)
   Genes: EP10_05275

6. pyruvate:thiamin diphosphate acetaldehydetransferase (decarboxylating), EC 1.2.4.1, 2.2.1.6, 4.1.1.1
   H+ + Pyruvate + TPP → 2-Hydroxyethyl-ThPP + CO2  (cytosol)
   Genes: (EP10_09595 and EP10_09600) or (EP10_14290 and EP10_14295) or (KFX35671.1 and KFX33302.1)

7. 2-(alpha-Hydroxyethyl)thiamine diphosphate:lipoamide, EC 1.2.4.1
   2-Hydroxyethyl-ThPP + Lipoamide ⇌ S-Acetyldihydrolipoamide + TPP  (cytosol)
   Genes: EP10_14290 and EP10_14295

8. acetyl-CoA:enzyme N6-(dihydrolipoyl)lysine S-acetyltransferase, EC 2.3.1.12
   Acetyl-CoA + Dihydrolipoamide ⇌ S-Acetyldihydrolipoamide + CoA  (cytosol)
   Genes: EP10_14300

9. 2-Hydroxyethylenedicarboxylate hydro-lyase, EC 4.1.1.78
   enol-Oxaloacetate ⇌ 2-Butynedioic acid + H2O  (cytosol)
   Genes: KFX32620.1

10. (S)-lactate acetaldehyde-lyase (formate-forming), EC 4.1.2.36
   L-Lactate ⇌ Acetaldehyde + Formate  (cytosol)
   Genes: EP10_05385 and KFX34871.1

11. acetaldehyde:NAD+ oxidoreductase (CoA-acetylating), EC 1.2.1.10
   Acetaldehyde + CoA + NAD ⇌ Acetyl-CoA + H+ + NADH  (cytosol)
   Genes: KFX35751.1

12. acetyl-CoA:3-methyl-2-oxobutanoate C-acetyltransferase (thioester-hydrolysing, carboxymethyl-forming), EC 4.1.3.12, 2.3.3.13
   3-Methyl-2-oxobutanoate + Acetyl-CoA + H2O → 2-Isopropylmalate + CoA + H+  (cytosol)
   Genes: KFX33300.1 and EP10_09585

13. Acetyl-CoA:acetyl-CoA C-acetyltransferase, EC 2.3.1.9
   2 Acetyl-CoA ⇌ Acetoacetyl-CoA + CoA  (cytosol)
   Genes: EP10_13755 or (EP10_03775 and EP10_12565 and EP10_18145 and EP10_17490) or (KFX35511.1 and EP10_17490 and KFX31217.1 and EP10_18145 and EP10_12565 and KFX31820.1 and EP10_03775 and KFX31002.1)

14. acetyl-CoA:phosphate acetyltransferase, EC 2.3.1.8
   Acetyl-CoA + Phosphate ⇌ Acetylphosphate + CoA  (cytosol)
   Genes: EP10_13215

15. ATP:acetate phosphotransferase, EC 2.7.2.15, 2.7.2.1
   Acetate + ATP ⇌ Acetylphosphate + ADP  (cytosol)
   Genes: KFX30992.1 and EP10_18095

16. Acetyl phosphate phosphohydrolase, EC 3.6.1.7
   Acetylphosphate + H2O → Acetate + H+ + Phosphate  (cytosol)
   Genes: EP10_10545

17. Acetyl-CoA:carbon-dioxide ligase (ADP-forming), EC 6.4.1.2
   Acetyl-CoA + ATP + H2CO3 ⇌ ADP + H+ + Malonyl-CoA + Phosphate  (cytosol)
   Genes: KFX33665.1

18. acetyl-CoA:glyoxylate C-acetyltransferase (thioester-hydrolysing, carboxymethyl-forming), EC 4.1.3.2, 2.3.3.9
   Acetyl-CoA + Glyoxalate + H2O → CoA + H+ + L-Malate  (cytosol)
   Genes: KFX36752.1 or EP10_00520

19. (S)-Malate:(acceptor) oxidoreductase, EC 1.1.5.4
   FAD + H+ + L-Malate ⇌ FADH2 + Oxaloacetate  (cytosol)
   Genes: KFX32575.1 and EP10_12450

20. ATP:oxaloacetate carboxy-lyase (transphosphorylating;phosphoenolpyruvate-forming), EC 4.1.1.49
   ATP + Oxaloacetate → ADP + CO2 + Phosphoenolpyruvate  (cytosol)
   Genes: EP10_09915

21. GTP:oxaloacetate carboxy-lyase (adding GTP;phosphoenolpyruvate-forming), EC 4.1.1.32
   GTP + Oxaloacetate → CO2 + GDP + Phosphoenolpyruvate  (cytosol)
   Genes: KFX36468.1 and EP10_01285

22. (S)-malate:NAD+ oxidoreductase, EC 1.1.1.37, 1.1.1.299
   L-Malate + NAD ⇌ H+ + NADH + Oxaloacetate  (cytosol)
   Genes: (KFX36753.1 and KFX34219.1 and KFX31345.1 and EP10_07275) or (KFX36753.1 and KFX34219.1 and KFX31345.1 and EP10_07275)

23. (S)-malate hydro-lyase (fumarate-forming), EC 4.2.1.2
   L-Malate ⇌ Fumarate + H2O  (cytosol)
   Genes: EP10_17975 or EP10_08765 or (KFX33490.1 and KFX31029.1)

24. (S)-Malate:NADP+ oxidoreductase(oxaloacetate-decarboxylating), EC 1.1.1.40
   L-Malate + NADP → CO2 + NADPH + Pyruvate  (cytosol)
   Genes: EP10_00525 and EP10_15870

25. Acetaldehyde:NAD+ oxidoreductase, EC 1.2.1.5, 1.2.1.3
   Acetaldehyde + H2O + NAD → Acetate + 2 H+ + NADH  (cytosol)
   Genes: KFX35753.1 and EP10_03375 and KFX31007.1 and EP10_02870 and KFX31370.1 and KFX34696.1 and KFX35669.1 and EP10_18170

26. (R)-S-Lactoylglutathione methylglyoxal-lyase (isomerizing), EC 4.4.1.5
   (R)-S-Lactoylglutathione ⇌ GSH + 2-Oxopropanal  (cytosol)
   Genes: KFX30965.1

Genes: KFX32575.1, EP10_12450, EP10_09915, EP10_14290, EP10_14295, KFX36468.1, EP10_01285, KFX33300.1, EP10_09585, KFX30992.1, EP10_18095, KFX34224.1, EP10_07300, KFX35751.1, EP10_13755, EP10_03775, EP10_12565, EP10_18145, EP10_17490, KFX35511.1, KFX31217.1, KFX31820.1, KFX31002.1, KFX35753.1, EP10_03375, KFX31007.1, EP10_02870, KFX31370.1, KFX34696.1, KFX35669.1, EP10_18170, KFX36753.1, KFX34219.1, KFX31345.1, EP10_07275, EP10_05275, KFX32620.1, EP10_14300, EP10_13215, EP10_17975, EP10_08765, KFX33490.1, KFX31029.1, EP10_09595, EP10_09600, KFX35671.1, KFX33302.1, EP10_10545, EP10_00525, EP10_15870, KFX33665.1, EP10_05385, KFX34871.1, KFX36752.1, EP10_00520, KFX30965.1

Subsystem: Pyruvate metabolism